Pathway figure: Leptin action on the TRH neuron
Paper: Transcriptional regulation of the thyrotropin-releasing hormone gene by leptin and melanocortin signaling. Mark Harris, et al. J Clin Invest. 2001 Jan 1;107(1):111-120. PMC198547, F8
Text mining of the figure suggests these Homo sapiens genes: POMC, AGRP, MC4R, NPY, STAT3

Caption: A model of leptin action on the TRH neuron. Shown is a proposed model of leptin action on the TRH neuron. After crossing the blood-brain barrier leptin can act either directly on the TRH neuron or via an indirect pathway by increasing the production of α-MSH in the POMC neuron in the arcuate nucleus. Also shown are the inputs of AGRP and NPY, both of which are known to project to the TRH neuron. Leptin, through the phosphorylation of Stat3, can directly activate the TRH promoter as can α-MSH through the activation of CREB. T3 can inhibit TRH gene expression, principally through the TRβ2 isoform. NPYR1/5, NPY receptor 1 or 5.
